# diguanylate cyclase; cold- and stationary phase-induced oxygen-dependent biofilm regulator; positively regulates csgBAC and pgaABCD (dosC, b1490, UniProt P0AA89)

Organism: Escherichia coli K-12 MG1655
EC: 2.7.7.65

## Metabolites
Cyclic di-3',5'-guanylate; Guanosine triphosphate; Pyrophosphate